OTX2: innate immunity interactions
Curated in InnateDB. Organism: Homo sapiens.

- APP interacts with OTX2 (physical association). protein array, PMID 21832049